Automatic matches of the figure's words to Homo sapiens gene names (unchecked): CXCL1, CXCL3, CXCL5

Caption: Physiological events post-BCG exposure: UC cell exposure to BCG results in α5β1 receptor mediated BCG internalization involving α5β1cross linking. Following internalization, BCG generates oxidative stress which activates signaling pathway including NF-κB, NRF2, gene transcription, and phenotypic changes. NF-κB signaling pathway activates iNOS which generates NO contributing to further oxidative stress. α5β1cross linking also activates NF-κB signaling pathway. NF-κB also activates expression of various cytokines and chemokines to elicit a host cellular immune response.
Paper: iNOS EXPRESSION AND NO PRODUCTION CONTRIBUTE TO THE DIRECT EFFECTS OF BCG ON UROTHELIAL CARCINOMA CELL BIOLOGY. Gopitkumar Shah, et al. Urol Oncol. ;32(1):45.e1-45.e9. PMC5798243, F1
Pathway figure: Physiological events post-BCG exposure: UC cell exposure to BCG results in A5B1 receptor mediated BCG internalization involving A5B1cross linking
